Reaction: NADP+ + HCl + 4-Chlorobenzoyl-CoA <-> H+ + NADPH + 2,4-Dichlorobenzoyl-CoA (SABIO-RK)
Pathways: Benzoate degradation; Fluorobenzoate degradation; Metabolic pathways; Microbial metabolism in diverse environments
KEGG Reaction: R05276